Pathway figure: Integrated grapevine HY5 and HYH community gene co-expression and cis-regulatory subnetwork
Paper: The photomorphogenic factors UV-B RECEPTOR 1, ELONGATED HYPOCOTYL 5, and HY5 HOMOLOGUE are part of the UV-B signalling pathway in grapevine and mediate flavonol accumulation in response to the environment. Rodrigo Loyola, et al. J Exp Bot. 2016 Oct;67(18):5429-5445. PMC5049392, F5
Candidate Homo sapiens genes, from OCR of the figure and alias matching: POP1

Caption: Integrated grapevine HY5 and HYH community gene co-expression and cis-regulatory subnetwork. Square and circle nodes indicate co-expressed target genes and the presence of various HY5 consensus CREs predicted in co-expressed target genes. Square nodes indicate putative functions of co-expressed target genes; DNA repair, flavonoid, HSP and chaperones, jasmonic acid, photosynthesis, terpenes, transporters, and UV markers. Circle nodes, shown as pie charts, indicate the type of HY5 consensus CRE present in the promoter region of each co-expressed gene. Edges represent significant co-expression between each unique and shared HY5 and HYH subnetwork. Edges also indicate the nodes supported by one, two, three, four, five, and six co-expression networks. Gene IDs can be found in . (This figure is available in colour at JXB online.)
